# Crescendo Transient Ischemic Attacks
Organism: Homo sapiens
Source: DisGeNet, disease

Members (10):
1. ADORA1, BAD, C3, CASP9, CYCS, HTRA2, ILK, NDRG2, SOD1, SOD2